Szappanos2011_GeneticInteractionNetwork_YeastMetabolism (BioModels MODEL1107190000): Other Amino Acid Metabolism
Organism: Saccharomyces cerevisiae
13 reactions and 19 genes.

1. Aminobutyraldehyde dehydrogenase mitochondrial (ABUTDm), EC 1.2.1.19
   4 Aminobutanal + H2O + Nicotinamide adenine dinucleotide → 4 Aminobutanoate + 2 H + Nicotinamide adenine dinucleotide reduced  (mitochondria)
   Genes: ALD4 or ALD5

2. N acetylputrescine oxygen oxireductase deaminating (APRTO2), EC 1.4.3.4
   N Acetylputrescine + H2O + O2 → Hydrogen peroxide + N4 Acetylaminobutanal + Ammonium  (cytosol)

3. N4 AcetylaminobutanalNAD oxidoreductase (NABTNO), EC 1.2.1.3
   H2O + N4 Acetylaminobutanal + Nicotinamide adenine dinucleotide → 4 Acetamidobutanoate + 2 H + Nicotinamide adenine dinucleotide reduced  (cytosol)

4. 4 acetamidobutyrate deacetylase (AABTN), EC 3.5.1.63
   4 Acetamidobutanoate + H2O → 4 Aminobutanoate + Acetate  (cytosol)

5. glycylpeptide N tetradecanoyltransferase (GLPT), EC 2.3.1.97
   Glycylpeptide + Tetradecanoyl CoA n C140CoA → Coenzyme A + N Tetradecanoylglycylpeptide  (cytosol)
   Genes: NMT1

6. nitrilase (NTRLASE2), EC 3.5.5.1
   alpha Aminopropiononitrile + 2 H2O → L Alanine + Ammonium  (cytosol)
   Genes: NIT1 or NIT2 or NIT3

7. g glutamyltransferase (GTMLT), EC 2.3.2.2
   L Alanine + Reduced glutathione → Cys Gly + 5 L Glutamyl L alanine  (cytosol)
   Genes: ECM38

8. nitrilase (NTRLASE3), EC 3.5.5.1
   gamma Amino gamma cyanobutanoate + 2 H2O → L Glutamate + Ammonium  (cytosol)
   Genes: NIT1 or NIT3 or NIT2

9. gamma glutamylcysteine synthetase (GLUCYS), EC 6.3.2.2
   ATP + L Cysteine + L Glutamate → ADP + gamma L Glutamyl L cysteine + H + Phosphate  (cytosol)
   Genes: GSH1

10. glutathione synthetase (GTHS), EC 6.3.2.3
   ATP + gamma L Glutamyl L cysteine + Glycine → ADP + Reduced glutathione + H + Phosphate  (cytosol)
   Genes: GSH2

11. glutathione peridoxase (GTHP), EC 1.11.1.9
   2 Reduced glutathione + Hydrogen peroxide ⇌ Oxidized glutathione + 2 H2O  (cytosol)
   Genes: GRX2 or GRX1 or GPX2 or HYR1 or GPX1

12. glutathione oxidoreductase (GTHO), EC 1.8.1.7
   Oxidized glutathione + H + Nicotinamide adenine dinucleotide phosphate reduced → 2 Reduced glutathione + Nicotinamide adenine dinucleotide phosphate  (cytosol)
   Genes: (GLR1 and GRX2) or (GLR1 and GRX1) or (GLR1 and GRX3) or (GLR1 and GRX4)

13. Peptide alpha N acetyltransferase (PEPAT), EC 2.3.1.88
   Acetyl CoA + peptide → Nalpha Acetylpeptide + Coenzyme A + H  (cytosol)
   Genes: NAT1 or NAT2

Genes: ALD4, ALD5, NMT1, GSH1, GLR1, GRX2, GRX1, GRX3, GRX4, GPX2, HYR1, GPX1, GSH2, ECM38, NIT1, NIT2, NIT3, NAT1, NAT2